EC 3.5.1.B15: pyrazinamidase (BRENDA) (part 2 of 2)

Variants:
- analysis of the specific pyrazinamidase (PZase) activity of PncA mutants via PCR-based in vitro-synthesized-PZase assay and correlation of the results to the pyrazinamide (PZA) susceptibility phenotype determined by culture in acidic agar medium at pH 6.0. A set of 23 clinical isolates displaying mutated pncA genes (11 PZA-resistant and 12 PZA-susceptible) and 55 PZA-susceptible clinical strains displaying a wild-type pncA gene are tested. Among the 23 mutants tested, 4 corresponded to mutations not reported before (I5T, Y99S, T142R, and P77L/V131G). Of the 11 PncA mutants expressed from PZA-resistant clinical isolates, 9 are expressed in vitro at yields above 50% relative to the wild-type enzyme. Among them, 6 enzymes (T47P, H51P, H51R, H57D, L85R and T142R) show no detectable activity, while the relative activities for the 3 others, V9A, G97D, and A146V, are low compared to the wild-type PZase. The remaining two mutants, I5T and V9G, presented very low relative expression (5%) and relative activities values of 12 and 1%, respectively. Twelve mutants are expressed from PZA-susceptible isolates. Their expression arte is similar to the wild-type enzyme, and they behave as active pyrazinamidase with specific relative activities ranging from 34 to 314%. Finally, discrepant results are observed for two mutants, V7A and P62T; Mycobacterium tuberculosis [Rueda 2018]
- cumulative effect of mutations and iron substitution; Mycobacterium tuberculosis [Rasool 2019]
- in silico structural characterizations of pyrazinamidase variants from various species of Mycobacterium; Mycobacterium tuberculosis variant bovis, Mycobacterium kansasii, Mycobacterium avium, Mycolicibacterium smegmatis, Mycobacteroides abscessus, Mycobacterium marinum [Prabhavadhni 2015]
- molecular dynamics simulations coupled with essential dynamics and binding pocket analysis at neutral (pH = 7) and acidic (pH = 4) ambient conditions, detailed overview. Computational insights into pH-dependence of structure and dynamics of pyrazinamidase, comparison of wild-type and mutant enzymes; Mycobacterium tuberculosis [Esmaeeli 2018]
- molecular modeling and substrate docking reveals that the wild-type has much stronger binding affinity to PZA than the mutants whereas mutant L151S has the weakest binding affinity. Molecular dynamics simulations and the essential dynamics results illustrate that the positions of the 51st to 71st residues are more dynamics in mutant L151S as compared to the other atoms in PZase. Kinetics of activation and half-life of wild-type and mutant PZases; Mycobacterium tuberculosis [Doustdar 2015]
- mutational statistics, especially mutations in the promoter region of pncA, Analysis of methods of phenotypic determination and genotype-phenotype evaluation for diagnostics in clinical drug studies and MIC determinations, overview. For diagnostics, individual mutations (or any subset) are not sufficiently sensitive. Assuming similar error profiles of the 5 phenotyping platforms included in the study, the entire enzyme and its promoter provide a combined estimated sensitivity of 83%. Molecular diagnostics of PZA resistance; Mycobacterium tuberculosis [Ramirez-Busby 2015]
- A143T (site-directed mutagenesis, the mutation decreases the Km and kcat values of the enzyme); Mycobacterium tuberculosis [Doustdar 2015]
- A143T/T168A/E173K (site-directed mutagenesis, the mutation decreases the Km and kcat values of the enzyme, the mutant shows reduced thermostability compared to wild-type); Mycobacterium tuberculosis [Doustdar 2015]
- A146V (naturally occuring mutation, the mutant shows 72% reduced activity compared to wild-type, resistant strain); Mycobacterium tuberculosis [Rueda 2018]
- A171V (mutation has no effect on the complex's stability); Mycobacterium tuberculosis [Pitaloka 2024]
- A46V (mutation confers resistance to pyrazinamide. The RMSD and RMSF values are elecated compared to wild-type); Mycobacterium tuberculosis [Khan 2020b]
- C138Y (site-directed mutagenesis); Mycobacterium tuberculosis [Rasool 2018]
- D126N (site-directed mutagenesis, the mutation causes pyrazinamide resistance, the mutation is located outside of active site and has an allosteric affect); Mycobacterium tuberculosis [Junaid 2019]
- D129N (mutation confers resistance to pyrazinamide. The RMSD and RMSF values are elecated compared to wild-type); Mycobacterium tuberculosis [Khan 2020b]
- D12A (mutation affects regions Gln10-His43, Phe50-Gly75 and disturbs the communication among the catalytic triad residues Asp8, Lys98 and Cys138 and the oxyanion hole formation. The mutation destabilizes the interaction between Fe2+ ion and Asp49, His51, His57 and His71); Mycobacterium tuberculosis [Junaid 2020]
- D12A (site-directed mutagenesis); Mycobacterium tuberculosis [Rasool 2018]
- D12A (site-directed mutagenesis, the mutation highly reduces the mutant activity compared to wild-type); Mycobacterium tuberculosis [Rasool 2019]
- D12G (site-directed mutagenesis); Mycobacterium tuberculosis [Rasool 2018]
- D12G (site-directed mutagenesis, the mutation highly reduces the mutant activity compared to wild-type); Mycobacterium tuberculosis [Rasool 2019]
- D136G (site-directed mutagenesis, the mutation highly reduces the mutant activity compared to wild-type); Mycobacterium tuberculosis [Rasool 2019]
- D49N (site-directed mutagenesis); Mycobacterium tuberculosis [Rasool 2018]
- D49N (site-directed mutagenesis, the mutation highly reduces the mutant activity compared to wild-type and has a deleterious effect on the metal binding mechanism of PZase); Mycobacterium tuberculosis [Rasool 2019]
- D63A (naturally occuring mutation, susceptible strain); Mycobacterium tuberculosis [Rueda 2018]
- E144K (naturally occuring mutation from PZA-resistant isolate, analysis of the resistance mechanism of the mutant strain); Mycobacterium tuberculosis [Khan 2019]
- F94L (site-directed mutagenesis); Mycobacterium tuberculosis [Rasool 2018]
- G24D (site-directed mutagenesis); Mycobacterium tuberculosis [Rasool 2018]
- G78C (site-directed mutagenesis); Mycobacterium tuberculosis [Rasool 2018]
- G78C (site-directed mutagenesis, the mutation highly reduces the mutant activity compared to wild-type and has a deleterious effect on the metal binding mechanism of PZase); Mycobacterium tuberculosis [Rasool 2019]
- G97D (naturally occuring mutation, the mutant shows 90% reduced activity compared to wild-type, resistant strain); Mycobacterium tuberculosis [Rueda 2018]
- G97D/Q10P (mutation affects regions Gln10-His43, Phe50-Gly75 and disturbs the communication among the catalytic triad residues Asp8, Lys98 and Cys138, and the mutation destabilizes the interaction between Fe2+ ion and Asp49, His51, His57 and His71); Mycobacterium tuberculosis [Junaid 2020]
- H51P (naturally occuring mutation, inactive mutant, resistant strain); Mycobacterium tuberculosis [Rueda 2018]
- H51Q (site-directed mutagenesis); Mycobacterium tuberculosis [Rasool 2018]
- H51R (naturally occuring mutation, inactive mutant, resistant strain); Mycobacterium tuberculosis [Rueda 2018]
- H51R (site-directed mutagenesis, the mutation highly reduces the mutant activity compared to wild-type and has a deleterious effect on the metal binding mechanism of PZase); Mycobacterium tuberculosis [Rasool 2019]
- H57D (naturally occuring mutation, inactive mutant, resistant strain); Mycobacterium tuberculosis [Rueda 2018]
- H57D (site-directed mutagenesis); Mycobacterium tuberculosis [Rasool 2018]
- H57D (site-directed mutagenesis, inactive mutant); Mycobacterium tuberculosis variant bovis [Rueda 2018]
- H57Y (mutation confers resistance to pyrazinamide. The RMSD and RMSF values are elecated compared to wild-type); Mycobacterium tuberculosis [Khan 2020b]
- H82R (mutation affects the coordination state of the Fe2+ ion, changing the flexibility, stability, and fluctuation, which leads to an unstable complex and dissociation of PZA from the PZAse binding site); Mycobacterium tuberculosis [Pitaloka 2024]
- I5T (naturally occuring mutation, the mutant shows 88% reduced activity compared to wild-type, resistant strain); Mycobacterium tuberculosis [Rueda 2018]
- I6L (naturally occuring mutation, susceptible strain); Mycobacterium tuberculosis [Rueda 2018]
- K96R (naturally occurring mutation in the PncA catalytic region, binding cavity analysis shows an increase of 762.3 A3 in the volume of the mutant protein. Docking studies reveal that pyrazinamide (PZA) has a greater binding affinity for the wild-type protein in comparison to the mutant protein. The residues of flap region acquire more flexibility in mutant form of protein and thus move away from the active site. This leads to weak binding of the drug to the target residues. The mutation leads to a substantial increase in the binding cavity. This prohibits the enzyme from holding the drug properly and therefore pyrazinoic acid (PZA) cannot take its active form); Mycobacterium tuberculosis [Vats 2015]
- L116P (site-directed mutagenesis); Mycobacterium tuberculosis [Rasool 2018]
- L151S (site-directed mutagenesis, the mutant has a weakened binding affinity for pyrazinamide and reduced thermostability compared to the wild-type); Mycobacterium tuberculosis [Doustdar 2015]
- L19R (naturally occuring mutation from PZA-resistant isolate); Mycobacterium tuberculosis [Khan 2019]
- L85P (naturally occuring mutation, resistant strain); Mycobacterium tuberculosis [Esmaeeli 2018]
- L85R (naturally occuring mutation, inactive mutant, resistant strain); Mycobacterium tuberculosis [Rueda 2018]
- M175V (naturally occuring mutation, susceptible strain); Mycobacterium tuberculosis [Rueda 2018]
- N11K (site-directed mutagenesis, the active site mutation causes pyrazinamide resistance, destabilization of the Fe2+ binding site); Mycobacterium tuberculosis [Junaid 2019]
- P62L (mutation has no effect on the complex's stability); Mycobacterium tuberculosis [Pitaloka 2024]
- P62T (naturally occuring mutation, susceptible strain); Mycobacterium tuberculosis [Rueda 2018]
- P69T (site-directed mutagenesis, the active site mutation causes pyrazinamide resistance, destabilization of the Fe2+ binding site); Mycobacterium tuberculosis [Junaid 2019]
- P77L/V131G (naturally occuring mutation, susceptible strain); Mycobacterium tuberculosis [Rueda 2018]
- Q10P (mutation affects regions Gln10-His43, Phe50-Gly75 and disturbs the communication among the catalytic triad residues Asp8, Lys98 and Cys138, and the mutation destabilizes the interaction between Fe2+ ion and Asp49, His51, His57 and His71); Mycobacterium tuberculosis [Junaid 2020]
- R140H (naturally occuring mutation from PZA-resistant isolate); Mycobacterium tuberculosis [Khan 2019]
- R140S (naturally occuring mutation, susceptible strain); Mycobacterium tuberculosis [Rueda 2018]
- S66P (mutation affects the coordination state of the Fe2+ ion, changing the flexibility, stability, and fluctuation, which leads to an unstable complex and dissociation of PZA from the PZAse binding site); Mycobacterium tuberculosis [Pitaloka 2024]
- S67P (site-directed mutagenesis); Mycobacterium tuberculosis [Rasool 2018]
- T135P (site-directed mutagenesis); Mycobacterium tuberculosis [Rasool 2018]
- T135P (site-directed mutagenesis, the mutation highly reduces the mutant activity compared to wild-type); Mycobacterium tuberculosis [Rasool 2019]
- T142R (naturally occuring mutation, inactive mutant, resistant strain); Mycobacterium tuberculosis [Rueda 2018]
- T142R (naturally occuring mutation, resistant strain); Mycobacterium tuberculosis [Rueda 2018]
- T167I (naturally occuring mutation, susceptible strain); Mycobacterium tuberculosis [Rueda 2018]
- T47A (naturally occuring mutation, susceptible strain); Mycobacterium tuberculosis [Rueda 2018]
- T47P (naturally occuring mutation, inactive mutant, resistant strain); Mycobacterium tuberculosis [Rueda 2018]
- T87M (mutation affects the coordination state of the Fe2+ ion, changing the flexibility, stability, and fluctuation, which leads to an unstable complex and dissociation of PZA from the PZAse binding site); Mycobacterium tuberculosis [Pitaloka 2024]
- T87M (site-directed mutagenesis, active mutant, susceptible strain); Mycobacterium tuberculosis [Rueda 2018]
- V155G (naturally occuring mutation, resistant strain); Mycobacterium tuberculosis [Esmaeeli 2018]
- V7A (naturally occuring mutation, susceptible strain); Mycobacterium tuberculosis [Rueda 2018]
- V9A (naturally occuring mutation, the mutant shows 73% reduced activity compared to wild-type, resistant strain); Mycobacterium tuberculosis [Rueda 2018]
- V9G (naturally occuring mutation, the mutant shows 99% reduced activity compared to wild-type, resistant strain); Mycobacterium tuberculosis [Rueda 2018]
- W68G (naturally occuring mutation, resistant strain); Mycobacterium tuberculosis [Esmaeeli 2018]
- Y64D (naturally occuring mutation, susceptible strain); Mycobacterium tuberculosis [Rueda 2018]
- Y99S (naturally occuring mutation, susceptible strain); Mycobacterium tuberculosis [Rueda 2018]

Subunits:
- PZase consists of six parallel beta-sheets surrounded by alpha-helices. The metal binding site contains iron (Fe2+ ion) in coordination with one aspartate (Asp49) and three histidines residues (His51, His57, and His71), while Asp8, Lys96, and Cys138 form the catalytic triad; Mycobacterium tuberculosis [Khan 2019]
- enzyme structure comparison with the crystal structure of pyrazinamidase of Mycobacterium tuberculosis (PDB ID 3PL1); Mycobacterium tuberculosis variant bovis, Mycobacterium kansasii, Mycobacterium avium, Mycolicibacterium smegmatis, Mycobacteroides abscessus, Mycobacterium marinum [Prabhavadhni 2015]
- dimer; Acinetobacter baumannii [Fyfe 2009]
- dimer or tetramer (the structure of BsPncA consists of an alpha/beta domain and a subdomain. The subdomain of BsPncA has a different conformation compared to PncA enzymes from other organisms. The B-factor analysis reveals a rigid structure of the alpha/beta domain, while the subdomain is highly flexible. Both dimers and tetramers are observed in BsPncA protein crystals, but only dimers are observed in solution); Bacillus subtilis [Shang 2018]
- homodimer; Acidilobus saccharovorans [Stekhanova 2014]
- homodimer (2 * 20500-20700, about, recombinant enzyme, SDS-PAGE and mass spectrometry. Homodimers show a slightly lower specific enzyme activity compared to monomers. Enzyme dimers are dissociated into monomers in response to reducing conditions, disulfide bonds C72-C138 and C138-C138 stabilize the quaternary structure of the enzyme homodimer, quarternary structure analysis, structural model of enzyme homodimer, overview); Mycobacterium tuberculosis [Rueda 2014]
- monomer (1 * 20500-20700, about, recombinant enzyme, SDS-PAGE and mass spectrometry. Homodimers show a slightly lower specific enzyme activity compared to monomers. Enzyme dimers are dissociated into monomers in response to reducing conditions, disulfide bonds C72-C138 and C138-C138 stabilize the quaternary structure of the enzyme homodimer, quarternary structure analysis, overview); Mycobacterium tuberculosis [Rueda 2014]

Molecular weight:
- 39700 Da (dimeric enzyme, gel filtration); Mycobacterium tuberculosis [Rueda 2014]
- 46400 Da; Acidilobus saccharovorans [Stekhanova 2014]
- 47000 Da (gel filtratrion and analytical ultracentrifugation); Acinetobacter baumannii [Fyfe 2009]

pH optimum:
- 6.5 (assay at); Mycobacterium tuberculosis [Doustdar 2015]
- 7.3 (assay at); uncultured bacterium [Zapata-Perez 2016]
- 7.5; Acidilobus saccharovorans [Stekhanova 2014]
- 7.5 (assay at); Mycobacterium tuberculosis [Pazhang 2018]

pH range:
- computational insights into pH-dependence of structure and dynamics of pyrazinamidase, comparison of wild-type and mutant enzymes; Mycobacterium tuberculosis [Esmaeeli 2018]

Temperature optimum:
- 37 °C (assay at); uncultured bacterium, Mycobacterium tuberculosis [Zapata-Perez 2016, Pazhang 2018, Khajehzadeh 2016, Doustdar 2015]
- 90 °C; Acidilobus saccharovorans [Stekhanova 2014]

Thermal stability:
- 60 °C (t1/2: 180 min); Acidilobus saccharovorans [Stekhanova 2014]
- 80 °C (t1/2: 35 min); Acidilobus saccharovorans [Stekhanova 2014]

Stability:
- kinetics of activation and half-life of wild-type and mutant PZases; Mycobacterium tuberculosis [Doustdar 2015]
- stability and structure of recombinant pyrazinamidase (PZase) from Mycobacterium tuberculosis in alcohols, i.e. methanol, ethanol, isopropanol and n-propanol, are analyzed in the presence of absence of stabilizing osmolytes, sorbitol, sucrose and glycerol, overview. Methanol destabilizes, while glacerol stabilizes the enzyme. A decrease in the tertiary structure of the enzyme is less in the presence of ethanol, compared to the solutions of other alcohols. These results indicate that methanol, isopropanol and n-propanol decrease the tertiary structure of PZase in a similar manner; Mycobacterium tuberculosis [Pazhang 2018]

Organic solvents:
- Methanol (can interact with PZase via hydrophobic interactions and hydrogen bonds resulting in destabilization of the structure of the enzyme. Glycerol probably increases the stability of the enzyme in methanol by disrupting the unfavorable hydrophobic interactions and hydrogen bonds); Mycobacterium tuberculosis [Pazhang 2018]

Crystal structure:
- analysis of enzyme crystal structure, PDB ID 3PL1; Mycobacterium tuberculosis [Rasool 2019]
- crystal structure (PDB ID 2WT9) analysis, and modeling of substrate binding and unbinding, overview; Acinetobacter baumannii [Zhang 2012]
- determination and analysis of the crystal structure of substrate-free PncA from Bacillus subtilis (BsPncA) at 2.0 A resolution; Bacillus subtilis [Shang 2018]
- three-dimensional structure of pyrazinamidase at 2.05 A resolution and the structure of its complex with Zn2+ at 1.65 A resolution; Pyrococcus horikoshii [Du 2001]

Cloning:
- combined whole-cell high-throughput functional screening for identification of nicotinamidases/pyrazinamidases in metagenomic/polygenomic libraries. A fosmid polygenomic expression library obtained from deep-sea mesophilic bacteria is screened, discovering several positive clones with the ammonium ferrous sulfate method. Quantitative rescreening with the SNP method allowing the finding of the first nicotinamidase with balanced catalytic efficiency toward nicotinamidase activity (EC 3.5.1.19) and pyrazinamide (pyrazinamidase activity). Escherichia coli EPI300-T1 is used for the screening of the genomic libraries cloned in pCC1FOS fosmids library. Escherichia coli strain Rosetta2 (DE3) is used as the host for pET46Ek/LIC expression vector. The fosmid library contains inserts of mixed genomic DNA of 194 mesophilic bacteria (MB) isolated from deep-sea hydrothermal vents sampled at various sites in Mid Atlantic Ridge, genotyping, DNA and amino acid sequence determination and analysis; uncultured bacterium [Zapata-Perez 2016]
- expressed in a methionine auxotroph, Escherichia coli strain B834; Pyrococcus horikoshii [Du 2001]
- expressed in Escherichia coli; Acidilobus saccharovorans [Stekhanova 2014]
- gene pncA, DNA and amino acid sequence determination and analysis of enzyme mutants, genotyping; Mycobacterium tuberculosis [Khan 2019]
- gene pncA, DNA and amino acid sequence determination and analysis, recombinant enzyme expression in Escherichia coli strain BL21(DE3)pLysS; Mycobacterium tuberculosis [Rueda 2014]
- gene pncA, genotyping, global statistics for 641 mutations in 171 (of 187) codons from 2760 resistant strains and 96 mutations from 3329 susceptible strains reported in 61 studies, overview; Mycobacterium tuberculosis [Ramirez-Busby 2015]
- gene pncA, PCR-based in vitro expression, and recombinant expression of His-tagged mutant enzyme in Escherichia coli strain BL21(DE3), subcloning in Escherichia coli strain TOP10; Mycobacterium tuberculosis variant bovis [Rueda 2018]
- gene pncA, PCR-based in vitro expression, and recombinant expression of His-tagged wild-type and mutant enzymes in Escherichia coli strain BL21(DE3), subcloning in Escherichia coli strain TOP10; Mycobacterium tuberculosis [Rueda 2018]
- gene pncA, recombinant expression of His-tagged enzyme in Escherichia coli strain BL21(DE3); Mycobacterium tuberculosis [Pazhang 2018]
- gene pncA, recombinant expression of His-tagged wild-type and mutant enzymes in Escherichia coli strain BL21(DE3), subcloning in Escherichia coli strain DH5alpha; Mycobacterium tuberculosis [Doustdar 2015]
- recombinant overexpression of His-tagged wild-type and mutant enzymes in Escherichia coli strain BL21 (DE3); Mycobacterium tuberculosis [Khajehzadeh 2016]

Purification:
- recombinant enzyme from Escherichia coli strain BL21(DE3)pLysS by nickel affinity chromatography, ultrafiltration, and gel filtration; Mycobacterium tuberculosis [Rueda 2014]
- recombinant His-tagged enzyme from Escherichia coli strain BL21(DE3) by nickel affinity chromatography; Mycobacterium tuberculosis [Pazhang 2018]
- recombinant His-tagged mutant enzyme from Escherichia coli strain BL21(DE3) by nickel affinity chromatography and ultrafiltration; Mycobacterium tuberculosis variant bovis [Rueda 2018]
- recombinant His-tagged wild-type and mutant enzymes from Escherichia coli strain BL21(DE3) by nickel affinity chromatography; Mycobacterium tuberculosis [Khajehzadeh 2016, Doustdar 2015]
- recombinant His-tagged wild-type and mutant enzymes from Escherichia coli strain BL21(DE3) by nickel affinity chromatography and ultrafiltration; Mycobacterium tuberculosis [Rueda 2018]

Application:
- diagnostics (the pyrazinamidase activity in pyrazinamide (PZA)-resistant isolates is an important parameter to determine the susceptibility to pyrazinoic acid (PZA) because PZase converts PZA into pyrazinoic acid, which is protonated and becomes active against the mycobacterium. A nonfunctional PZase allows the mycobacterium to survive in the presence of PZA); Mycobacterium tuberculosis [Ramirez-Busby 2015]

Names used:
- cf. EC 3.5.1.19; Acinetobacter baumannii, Mycobacterium tuberculosis, Bacillus subtilis, uncultured bacterium, Mycobacterium tuberculosis variant bovis [Zhang 2012, Rueda 2014, Shang 2018, Zapata-Perez 2016, Rueda 2018]
- ASAC_0847 (locus name); Acidilobus saccharovorans [Stekhanova 2014]
- BsPncA; Bacillus subtilis [Shang 2018]
- nicotinamidase/pyrazinamidase; Acinetobacter baumannii, Mycobacterium tuberculosis, Bacillus subtilis [Zhang 2012, Rueda 2014, Shang 2018]
- PH0999; Pyrococcus horikoshii [Du 2001]
- PncA; Acinetobacter baumannii, Bacillus subtilis, Mycobacterium tuberculosis, Mycobacterium tuberculosis variant bovis, Mycobacterium kansasii, Mycobacterium avium, Mycolicibacterium smegmatis, Mycobacteroides abscessus, Mycobacterium marinum [Fyfe 2009, Zhang 2012, Shang 2018, Ramirez-Busby 2015, Vats 2015, Rasool 2019, Khajehzadeh 2016, Rueda 2018, Khan 2020a, Esmaeeli 2018, Khan 2019, Junaid 2019, Aono 2018, Khadem-Maaref 2017, Rasool 2018, Prabhavadhni 2015, Doustdar 2015, Pitaloka 2024]
- PolyNic; uncultured bacterium [Zapata-Perez 2016]
- pyrazinamidase; Acinetobacter baumannii [Fyfe 2009, Zhang 2012]
- pyrazinamidase/nicotinamidase; Mycobacterium tuberculosis, Mycobacterium tuberculosis variant bovis [Rueda 2018]
- PZAase; Pyrococcus horikoshii [Du 2001]
- PZAse; Acinetobacter baumannii, Mycobacterium tuberculosis, Mycobacterium tuberculosis variant bovis, Mycobacterium kansasii, Mycobacterium avium, Mycolicibacterium smegmatis, Mycobacteroides abscessus, Mycobacterium marinum [Zhang 2012, Rueda 2014, Ramirez-Busby 2015, Rasool 2019, Pazhang 2018, Khajehzadeh 2016, Rueda 2018, Khan 2020a, Esmaeeli 2018, Khan 2019, Junaid 2019, Aono 2018, Khadem-Maaref 2017, Rasool 2018, Prabhavadhni 2015, Doustdar 2015]

References:
[Fyfe 2009] Fyfe, P.; Rao, V.; Zemla, A.; Cameron, S.; Hunter, W. Specificity and mechanism of Acinetobacter baumanii nicotinamidase: Implications for activation of the front-line tuberculosis drug pyrazinamide (2009), Angew. Chem. Int. Ed. Engl., 48, 9176-9179.
[Stekhanova 2014] Stekhanova, T.N.; Bezsudnova, E.Y.; Mardanov, A.V.; Osipov, E.M.; Ravin, N.V.; Skryabin, K.G.; Popov, V.O. Nicotinamidase from the thermophilic archaeon Acidilobus saccharovorans: structural and functional characteristics (2014), Biochemistry, 79, 54-61.
[Zhang 2012] Zhang, J.L.; Zheng, Q.C.; Li, Z.Q.; Zhang, H.X. Molecular dynamics simulations suggest ligands binding to nicotinamidase/pyrazinamidase (2012), PLoS ONE, 7, e39546.
[Rueda 2014] Rueda, D.; Sheen, P.; Gilman, R.H.; Bueno, C.; Santos, M.; Pando-Robles, V.; Batista, C.V.; Zimic, M. Nicotinamidase/pyrazinamidase of Mycobacterium tuberculosis forms homo-dimers stabilized by disulfide bonds (2014), Tuberculosis, 94, 644-648.
[Du 2001] Du, X.; Wang, W.; Kim, R.; Yakota, H.; Nguyen, H.; Kim, S.H. Crystal structure and mechanism of catalysis of a pyrazinamidase from Pyrococcus horikoshii (2001), Biochemistry, 40, 14166-14172 .
[Shang 2018] Shang, F.; Chen, J.; Wang, L.; Jin, L.; Zou, L.; Bu, T.; Dong, Y.; Ha, N.C.; Nam, K.H.; Quan, C.; Xu, Y. Crystal structure of the nicotinamidase/pyrazinamidase PncA from Bacillus subtilis (2018), Biochem. Biophys. Res. Commun., 503, 2906-2911 .
[Zapata-Perez 2016] Zapata-Perez, R.; Garcia-Saura, A.G.; Jebbar, M.; Golyshin, P.N.; Sanchez-Ferrer, A. Combined whole-cell high-throughput functional screening for identification of new nicotinamidases/pyrazinamidases in metagenomic/polygenomic libraries (2016), Front. Microbiol., 7, 1915 .
[Ramirez-Busby 2015] Ramirez-Busby, S.M.; Valafar, F. Systematic review of mutations in pyrazinamidase associated with pyrazinamide resistance in Mycobacterium tuberculosis clinical isolates (2015), Antimicrob. Agents Chemother., 59, 5267-5277 .
[Vats 2015] Vats, C.; Dhanjal, J.; Goyal, S.; Gupta, A.; Bharadvaja, N.; Grover, A. Mechanistic analysis elucidating the relationship between Lys96 mutation in Mycobacterium tuberculosis pyrazinamidase enzyme and pyrazinamide susceptibility (2015), BMC Genomics, 16(Suppl 2), S14 .
[Rasool 2019] Rasool, N.; Husssain, W.; Khan, Y.D. Revelation of enzyme activity of mutant pyrazinamidases from Mycobacterium tuberculosis upon binding with various metals using quantum mechanical approach (2019), Comput. Biol. Chem., 83, 107108 .
[Pazhang 2018] Pazhang, M.; Mardi, N.; Mehrnejad, F.; Chaparzadeh, N. The combinatorial effects of osmolytes and alcohols on the stability of pyrazinamidase methanol affects the enzyme stability through hydrophobic interactions and hydrogen bonds (2018), Int. J. Biol. Macromol., 108, 1339-1347 .
[Khajehzadeh 2016] Khajehzadeh, M.; Mehrnejad, F.; Pazhang, M.; Doustdar, F. Effects of sorbitol and glycerol on the structure, dynamics, and stability of Mycobacterium tuberculosis pyrazinamidase (2016), Int. J. Mycobacteriol., 5 Suppl 1, S138-S139 .
[Rueda 2018] Rueda, D.; Bernard, C.; Gandy, L.; Capton, E.; Boudjelloul, R.; Brossier, F.; Veziris, N.; Zimic, M.; Sougakoff, W. Estimation of pyrazinamidase activity using a cell-free in vitro synthesis of pnca and its association with pyrazinamide susceptibility in Mycobacterium tuberculosis (2018), Int. J. Mycobacteriol., 7, 16-25 .
[Khan 2020a] Khan, M.T.; Malik, S.I. Structural dynamics behind variants in pyrazinamidase and pyrazinamide resistance (2020), J. Biomol. Struct. Dyn., 38, 3003-3017.
[Esmaeeli 2018] Esmaeeli, R.; Mehrnejad, F.; Mir-Derikvand, M.; Gopalpoor, N. Computational insights into pH-dependence of structure and dynamics of pyrazinamidase A comparison of wild type and mutants (2018), J. Cell. Biochem., 120, 2502-2514 .
[Khan 2019] Khan, M.; Junaid, M.; Mao, X.; Wang, Y.; Hussain, A.; Malik, S.; Wei, D. Pyrazinamide resistance and mutations L19R, R140H, and E144K in pyrazinamidase of Mycobacterium tuberculosis (2019), J. Cell. Biochem., 120, 7154-7166 .
[Junaid 2019] Junaid, M.; Khan, M.T.; Malik, S.I.; Wei, D.Q. Insights into the mechanisms of the pyrazinamide resistance of three pyrazinamidase mutants N11K, P69T, and D126N (2019), J. Chem. Inf. Model., 59, 498-508 .
[Aono 2018] Aono, A.; Chikamatsu, K.; Yamada, H.; Igarashi, Y.; Murase, Y.; Takaki, A.; Mitarai, S. A simplified pyrazinamidase test for pyrazinamide drug susceptibility in Mycobacterium tuberculosis (2018), J. Microbiol. Methods, 154, 52-54 .
[Khadem-Maaref 2017] Khadem-Maaref, M.; Mehrnejad, F.; Phirouznia, A. Effects of metal-ion replacement on pyrazinamidase activity a quantum mechanical study (2017), J. Mol. Graph. Model., 73, 24-29 .
[Rasool 2018] Rasool, N.; Iftikhar, S.; Amir, A.; Hussain, W. Structural and quantum mechanical computations to elucidate the altered binding mechanism of metal and drug with pyrazinamidase from Mycobacterium tuberculosis due to mutagenicity (2018), J. Mol. Graph. Model., 80, 126-131 .
[Prabhavadhni 2015] Prabhavadhni, A.; Gorai, B.; Visalakshi, P.; Sivaraman, T. In silico structural characterizations of pyrazinamidase variants from various species of Mycobacterium (2015), J. Pharm. Sci. Res., 7, 416-419 .
[Doustdar 2015] Doustdar, F.; Pazhang, M.; Mehrnejad, F.; Safarzadeh, M.; Rabiei, D.; Chaparzadeh, N.; Falahati, H.; Mir-Derikvand, M. Biochemical characterization and computational identification of Mycobacterium tuberculosis pyrazinamidase in some pyrazinamide-resistant isolates of Iran (2015), Protein J., 34, 181-192 .
[Junaid 2020] Junaid, M.; Li, C.-D.; Li, J.; Khan, A.; Shujait Ali, S.; Jamal, S.B.; Saud, S.; Ali, A.; Wei, D. Structural insights of catalytic mechanism in mutant pyrazinamidase of Mycobacterium tuberculosis (2020), J. Biomol. Struct. Dyn., 39, 3172-3185.
[Pitaloka 2024] Pitaloka, D.A.E.; Arfan, A.; Ramadhan, D.S.F.; Chaidir, L. Insights from the molecular mechanism of pyrazinamide to mutated pyrazinamidase linked to the pncA gene in clinical isolates of Mycobacterium tuberculosis (2024), J. Biomol. Struct. Dyn., 42, 759-765.
[Khan 2020b] Khan, M.T.; Chinnasamy, S.; Cui, Z.; Irfan, M.; Wei, D.Q. Mechanistic analysis of A46V, H57Y, and D129N in pyrazinamidase associated with pyrazinamide resistance (2020), Saudi J. Biol. Sci., 27, 3150-3156.